Data on one enzyme class from the literature (BRENDA) (part 5 of 8)
Reaction: Specific cleavage of Arg-/-Val bond in plasminogen to form plasmin
Subunits in Homo sapiens: t-PA is secreted as a single chain precursor which is cleaved at Arg275-Ile276 to a disulfide-linked two-chain form [Gerard 1989]; dimer (1 * 30882 + 1 * 28126, human, calculation from amino acid sequence) [Pennica 1983]; x * 70000, human, SDS-PAGE [Saksela 1985]; the single-chain PA may occur in inactive and active forms [Saksela 1985]; dimer (2 * 35000-40000, human, two-chain form) [Margossian 1993]; monomer (1 * 64000-68000, human, SDS-PAGE) [Itagaki 1991]; x * 63500, SDS-PAGE [Komissarov 2004]; t-PA is a serine-protease enzyme containing 527 amino acid residues in five structural domains. The correct folding of t-PA requires the correct pairing of 17 disulfide bridges in the molecule [Majidzadeh-A 2010]; x * 72000, wild-type enzyme [Nazari 2011]; the enzyme contains 9 disulfide bridges required for proper folding [Luo 2011]; x * 59000, recombinant t-PA, SDS-PAGE [Kang 2011]; x * 63000, full-length t-PA, SDS-PAGE, x * 53000, truncated 650 bp t-PA, SDS-PAGE [Nabiabad 2011]; x * 75000, recombinant chimeric enzyme mutant, SDS-PAGE, x * 70000, wild-type t-PA, SDS-PAGE, the wild-type enzyme holds five domains including finger, epidermal growth factor, kringle 1, kringle 2 and protease [Kazemali 2014]; x * 59000, recombinant enzyme, SDS-PAGE [Kim 2012]; x * 68000, recombinant enzyme, SDS-PAGE [Rahimpour 2013]; monomer (1 * 65000, recombinant soluble detagged enzyme, SDS-PAGE, 1 * 63800, about, sequence calculation) [Long 2015]; the recombinant protease exists mostly as a monomer under native conditions rather than in an intermolecular disulfide-bonded oligomeric form [Long 2015]; x * 62000, recombinant chimeric mutant enzyme, SDS-PAGE [Nabiabad 2018]
Molecular weight in Homo sapiens: 28126 Da (1 * 30882 + 1 * 28126, human, calculation from amino acid sequence) [Pennica 1983]; 30882 Da (1 * 30882 + 1 * 28126, human, calculation from amino acid sequence) [Pennica 1983]; 59010 Da (human, calculation from amino acid sequence) [Pennica 1983]; 70000 Da (x * 70000, human, SDS-PAGE) [Saksela 1985]; 65000 Da (human, sedimentation equilibrium, one-chain form) [Margossian 1993]; 39590 Da (human, recombinant domain-deletion mutant BM 06.022, calculation from amino acid sequence) [Hu 1994]; 69000-72000 Da (human, gel filtration) [Itagaki 1991]; 9553 Da (MALDI-TOF-DE-MS) [Chang 1997]; 9556 Da (calculated from amino acid sequence) [Chang 1997]; 68000 Da (natively glycosylated tPA) [Johnsen 1998]; 19950 Da (monomer, kringle domain of tissue-type plasminogen activator, calculated from amino acid sequence) [Shim 2005]; 21590 Da (monomer, kringle domain of tissue-type plasminogen activator, glycosylated, MALDI analysis) [Shim 2005]; 23940 Da (monomer, kringle domain of tissue-type plasminogen activator, glycosylated, MALDI analysis) [Shim 2005]; 63500 Da (x * 63500, SDS-PAGE) [Komissarov 2004]; 32000 Da (single-chain tPA, monomer, SDS-PAGE) [Ohnishi 2004]; 65000 Da (two-chain tPA, monomer, SDS-PAGE) [Ohnishi 2004]; 147000 Da (by Western blot analysis or by anti-GFP antibody, tPA-GFP-plasminogen activator inhibitor-1 complex) [Suzuki 2009]; 72000 Da (x * 72000, wild-type enzyme) [Nazari 2011]; 59000 Da (x * 59000, recombinant t-PA, SDS-PAGE) [Kang 2011]; 53000 Da (x * 63000, full-length t-PA, SDS-PAGE, x * 53000, truncated 650 bp t-PA, SDS-PAGE) [Nabiabad 2011]; 63000 Da (x * 63000, full-length t-PA, SDS-PAGE, x * 53000, truncated 650 bp t-PA, SDS-PAGE) [Nabiabad 2011]; 70000 Da (x * 75000, recombinant chimeric enzyme mutant, SDS-PAGE, x * 70000, wild-type t-PA, SDS-PAGE, the wild-type enzyme holds five domains including finger, epidermal growth factor, kringle 1, kringle 2 and protease) [Kazemali 2014]; 75000 Da (x * 75000, recombinant chimeric enzyme mutant, SDS-PAGE, x * 70000, wild-type t-PA, SDS-PAGE, the wild-type enzyme holds five domains including finger, epidermal growth factor, kringle 1, kringle 2 and protease) [Kazemali 2014]; 59000 Da (x * 59000, recombinant enzyme, SDS-PAGE) [Kim 2012]; 68000 Da (x * 68000, recombinant enzyme, SDS-PAGE) [Rahimpour 2013]; 60800 Da (recombinant soluble detagged enzyme, gel filtration) [Long 2015]
pH optimum in Homo sapiens: 9 [Itagaki 1991]; 8.3 (assay at) [Nazari 2011]; 7.4 (assay at) [Longstaff 2011, Luo 2011, Kazemali 2014]; 7.8 (assay at) [Kang 2011]; 7.4-8.3 (assay at, dependent on the substrate) [Venkatraj 2012]; 7.5 (assay at) [Ng 2012]; 7.4-8.5 (assay at) [Nabiabad 2018]
pH range in Homo sapiens: 7-10 (7: about 85% of activity maximum, 10: about 80% of activity maximum) [Itagaki 1991]
Temperature optimum in Homo sapiens: 41 °C [Itagaki 1991]; 37 °C (assay at) [David 2010, Geng 2010, Nazari 2011, Longstaff 2011, Luo 2011, Kang 2011, Venkatraj 2012, Kazemali 2014, Ng 2012, Nabiabad 2018]
pH stability in Homo sapiens: 4.8 (reversible acid/base unfolding below) [Hu 1994]; 5-10 (stable) [Itagaki 1991]
Thermal stability in Homo sapiens: Tm values for a variety of kringle domains in the presence and absence of epsilon-aminocaproic acid [DeSerrano 1992]; two distinct thermal melting transitions, at about 334 K and 252 K, assigned to an irreversible denaturation of the protease and a reversible unfolding of the kringle 2, respectively [Hu 1994]; enzyme having reacted with the inhibitor 1,5-dansyl-L-glutamylglycyl-L-arginine chloromethyl ketone has an about 10 K higher thermal stability than the inhibitor-free protease [Hu 1994]; 95 °C (5 min, stable) [Itagaki 1991]
Storage in Homo sapiens: -80°C [Loskutoff 1988]; 4°C, for 5 weeks, after this storage, the lysis of fibrin networks shows only a slight decrease in the tPA activity at lowest tPA concentrations, in both the covalent and adsorptive approach. Covalently bound tPA still posses 69% of the original activity and adsorptively bound tPA has 73% activity retention. Increased protein load on the particles leads to a greater loss of activity upon storage [Heid 2017]
Crystal structure in Homo sapiens: 2.3 A crystal structure [Lamba 1996]; crystal structure of the kringle 2 domain [Chang 1997]; crystal structure of many components, crystallizing of full-length intact human t-PA have failed so far [Bode 1997]; bis-benzamidine-tPA complex, spacegroup C2, cell constants a : 151.83 A, b : 60.50 A, c =:62.61 A [Renatus 1997]; purified enzyme in complex with plasminogen activator inhibitor-1, X-ray diffraction structure determination and analysis [Gong 2015]
Cloning in Homo sapiens: expression in Escherichia coli [Pennica 1983, DeSerrano 1992]; recombinant kringle 1 domain from tissue-type plasminogen activator [DeSerrano 1992]; cDNA expressed in Escherichia coli in the form of inclusion body [Hua 1997]; recombinant tPA from Genentech, 80% sc-tPA, 20% tc-tPA [Butenas 1997]; hybridoma cell lines expressing Mabs 364, 623, 663, and 700, all directed to wtr-K2 tPA, cDNA cloning, recombinant kringle 2 domain r-K2 tPA expressed in Pichia pastoris cells [Chang 1997]; hybridoma cell lines expressing Mabs expression of wild-type and mutant enzyme cDNA by transient transfection of COS cells [Ke 1997]; expression in Escherichia coli and Saccharomyces cerevisiae [Shim 2005]; expressed in SF9 cells using the Bac-to-Bac baculovirus system [Thelwell 2007]; subcloned into NheI/BamHI sites in GFP3.1 [Suzuki 2009]; rt-PA is produced by recombinant DNA technology in Chinese hamster ovary cell lines [Borisov 2009]; the gene encoding full-length human t-PA is cloned into pPICZalphaA expression vector downstream of alcohol oxidase promoter and alpha-mating signal sequence from Saccharomyces cerevisiae and flush with the kex2 cleavage site to express the protein with a native N-terminus. Pichia pastoris strain GS115 is transformed with this cassette, and methanol utilizing (mut+) transformants are selected for production and secretion of functional human t-PA into culture media. Subcloning in Escherichia coli strain Top10 F' [Majidzadeh-A 2010]; a truncated version of tPA is fused to the N terminus of the phasin protein with a thrombin cleavage site as the linker, and then expressed in Escherichia coli strain XL1-Blue on the surface of polyhydroxybutyrate granules using phasin as the affinity tag. Untreate enzyme is expressed in inactive inclusion bodies in the bacteria. The in vivo surface display strategy for functional rPA expression in Escherichia coli is distinct for its efficient folding and easier purification, method optimization, overview. Subcloning in Escherichia coli strain DH5alpha [Geng 2010]; gene K2S, expression of a His-tagged truncated enzyme form in Leishmania tarentolae using an expression cassette containing kringle 2 and serine protease domains, tissue plasminogen activator, together with a signal sequence derived from Leishmania tarentolae and two fragments of the small subunit ribosomal RNA locus. The recombinant enzyme is functional and secreted to the cell culture medium. Replacement of the human signal sequence tPA with the signal sequence derived from Leishmania increases the secretion of recombinant protein up to 30times [Nazari 2011]
Cloning in Homo sapiens: high-level expression of the kringle 2 plus serine protease domains, K2S, of human tissue plasminogen activator in Escherichia coli strain BL21 as active fusion protein, in which the His-tagged K2S domains are fused to the disulfide isomerase DsbC from Escherichia coli, the recombinant fusion protein is soluble. The active K2S domains are liberated by cleavage through factor Xa. Subcloning in Escherichia coli strain DH5alpha [Luo 2011]; functional expression under transcriptional control of single and multiple rooting loci promoter rolD promoters in hairy roots of Cucumis melon, the t-PA gene is integrated in the genome of hairy roots using Agrobacterium-mediated transformation of melon cotyledons. Highest levels of the recombinant t-PA accumulation in transgenic hairy roots carrying the t-PA transgene occur under the control of single and dual rolD promoters compared to triple and quadruple rolD promoters, method evaluation and optimization, overview [Kang 2011]; t-PA and synthetic t-PA genes, expression as active enzyme in Curcumis melo cv. Geumssaragi-euncheon hairy roots using Agrobacterium rhizogenes transfection, insertion of the t-PA genes in genomic DNA of transgenic hairy roots. Selection of optimum media for the mass-production of transgenic hairy root and fibrinolytic activity of cultured transgenic hairy roots using the bioreactor [Kang 2011]; evaluation of expression methods, overview. Recombinant expression of active full-length and active truncated 650 bp enzymes in Nicotiana tabacum [Nabiabad 2011]; recombinant expression of active and soluble enzyme in leaves of Nicotiana tabacum cv. Xathi under the control of CaMV35S promoter and NOS terminator and with high-expression Kozak sequence and KDEL signal for endoplasmic reticulum retention linked to N- and C-termini of t-PA gene, respectively, using the Agrobacterium tumefaciens transfection method [Masoumiasl 2010]; recobinant expression of wild-type and mutant enzymes in Pichia pastoris strain GS115, cloning in Escherichia coli strain Top10F [Kazemali 2014]; recombinant expression of the chimeric truncated mutant enzyme using the CHO ATCC CRL9606 expression system, and as soluble His-tagged enzyme in Escherichia coli BL21(DE3) strain with F- dcm ompT hsdS (rB- mB-) gal genotype, comparison of protein potency in batch and fed-batch processes of the two methods, overview [Mahboudi 2013]; recombinant expression and large-scale production of biochemically active wild-type human enzyme and os a synthetic enzyme in hairy roots of Cucumis melo cv. Geumssaragi-euncheon using binary vector p221 and Agrobacterium rhizogenes strain K599-mediated transformation of cotyledons, method evaluation, overview. WPM medium is found to be more suitable for rapid growth of hairy roots among all the seven media types tested, total yield of hairy roots grown on WPM medium is 621.8 g/L at pH 7.0 [Kim 2012]
Cloning in Homo sapiens: recombinant overexpression of the enzyme in CHO ATCC CRL-9606 cells and secretion to the cell culture medium, co-expression with CERT S132A, a mutant form of CERT that is resistant to phosphorylation, and XBP1s, method optimization and evaluation, overview. Overexpression of CERT S132A increases the specific productivity of t-PA-producing CHO cells up to 35%, while the heterologous expression of XBP1s does not affect the t-PA expression rate [Rahimpour 2013]; gene PLAT, functional expression of His-tagged soluble full-length tPA, that contains multiple disulfide bonds and the RGDS, as the integrin binding motif, fused in C-terminus, on an industrial scale using autoinduction in Escherichia coli strains BL21 (DE3), Rosetta, and Origami 2, method optimization and evaluation, overview. Strain Origami 2 can increase disulfide bond formation in cytoplasmic tPA and produce purified soluble recombinant protein [Long 2015]; gene PLAT, recombinant human tPA (residue 297-562) is expressed in Expi293 cells [Li 2019]; recombinant expression of the isolated serine protease domain (residues 276-527) wild-type and mutant S478A/C395A/N448Q of enzyme tPA in Pichia pastoris strain X-33. The Pichia pastoris Kex2p protease can cleave the secreted tPA-serine protease domain [Gong 2015]; construction of plastid transformation vector pKCZK2S for expressing the K2S gene in Nicotiana tabacum chloroplast genome under the control of the constitutive Prrn promoter, and the 3' UTR of the Chlamydomonas rbcl gene as a terminator, recombinant expression of His6-tagged truncated form of the tissue plasminogen activator, K2S, in Nicotiana tabacum leaf chloroplasts [Abdoli Nasab 2016]; recombinant expression of active chimeric mutant of tissue plasminogen activator in Nicotiana tabacum hairy roots [Nabiabad 2018]
Purification in Homo sapiens: one-step purification using affinity chromatography with a special monoclonal antibody [Bos 1992]; glycosylation variant of human tPA [Denman 1991]; recombinant enzyme [Hua 1997]; wild type and recombinant enzyme [Ke 1997]; using a lysine-sepharose column.Two chain tPA is generated from wild-type tPA by incubation with plasmin-sepharose [Thelwell 2007]; recombinant His-tagged truncated enzyme from Leishmania tarentolae by nickel affinity chromatography [Nazari 2011]; recombinant His-tagged kringle 2 plus serine protease domains, K2S, of human tissue plasminogen activator from Escherichia coli by nickel affinity chromatography after cleavage with factor Xa [Luo 2011]; recombinant active full-length and active truncated 650 bp enzymes from Nicotiana tabacum by lysine affinity chromatography and gel filtration [Nabiabad 2011]; recombinant His-tagged soluble full-length enzyme tPA from Escherichia coli by nickel affinity chromatography, the His-tag is cleaved off by PreScission Protease (PSP), leaving only two additional residues (Gly and Pro) at the N-terminus, followed by gel filtration [Long 2015]; recombinant wild-type and mutant isolated serine protease domain (residues 276-527)of enzyme tPA from Pichia pastoris strain X-33 by cation exchange chromatography and gel filtration [Gong 2015]; recombinant His6-tagged truncated enzyme form K2S from Nicotiana tabacum chloroplasts by nickel affinity chromatography and dialysis, the His-tag is cleaved off by protease factor Xa [Abdoli Nasab 2016]; recombinant chimeric tissue plasminogen activator mutant from Nicotiana tabacum hairy roots by lysine affinity chromatography. In addition, specific aptamers are designed using SELEX method. Multi wall carbon nanotubes are functionalized with selected aptamers, Chi-tPA1-5, packed in a column, and used for purification. The selected aptamer Chi-tPA1, having KD values of 0.320 nM and IC50 of 28.9 nM, possesses good affinity to tPA, and the chimeric mutant tPA is properly purified by aptamer-chromatography. Development of aptamer-based affinity purification method, overview [Nabiabad 2018]
Application in Homo sapiens: medicine (t-PA has been widely and successfully used as a therapeutic fibrinolytic agent to treat acute myocardial infarction and pulmonary embolism) [Ke 1997, Renatus 1997]; medicine (the kringle domain of tissue-type plasminogen activator inhibits in vivo tumor growth by suppression of angiogenesis without interfering with fibrinolysis) [Shim 2005]; medicine (the present data support a model in which amyloid deposition in Alzheimer's disease induces a decrease in tPA activity through the overproduction of PAI-1 by activated glial cells) [Cacquevel 2007]; medicine (medical case report of a 14-year-old male with Down syndrome and acute myeloblastic leukemia, diagnosed with infective endocarditis characterized by two large vegetations on aortic and mitral valves, who is successfully treated with r-tPA) [Gunes 2008]; medicine (effects of intravenous administration of tPA on serum levels of IGF-1 and IGF-binding protein-3 in patients with acute ischemic stroke are investigated by radioimmunoassay in 10 patients. During tPA treatment, total IGF-1 and IGFBP-3 serum levels do not change, but there was an 70% increase in free IGF-1 serum levels at the end of the 1-h infusion. Intravenous therapy with tPA enhances the bioavailability of IGF-1) [Wilczak 2006]; medicine (establishment of a global assay of overall haemostasis potential: coagulation cascade in platelet-poor plasma is triggered by adding a minimal dose of recombinant tissue factor together with purified phospholipids and calcium; fibrinolysis is initiated by adding recombinant tPA in a concentration similar to what can be obtained during thrombolysis. Numerical differentials of optical densities reflecting rates of fibrin formation and degradation are calculated, and the Coagulation Profile (Cp) and the Fibrinolysis Profile (Fp) are determined. The combined effect of these counteractive systems is expressed as a ratio of Cp to Fp, called the Overall Haemostasis Index) [He 2007]; medicine (although rtPA enhances ischemic damage, the dose of recombinant tPA used in clinics does not affect the powerful neuroprotection by the JNK inhibitor XG-102) [Wiegler 2008]; medicine (ischemic stroke patients weighing more than 100 kg seem to derive less benefit from IV t-PA than their lighter counterparts) [Lou 2009]; medicine (type 2 diabetes mellitus patients with periodontal disease and otherwise healthy periodontally diseased patients tend to exhibit higher total amounts of t-PA than systemically and periodontally healthy control subjects, thus type 2 diabetes seems not to increase gingival crevicular fluid levels of inflammatory mediators like t-PA) [Kardesler 2008]
Application in Homo sapiens: medicine (t-PA therapy has a clinically important and statistically significant benefit in spite of subgroup imbalances in baseline stroke severity and an increased risk of symptomatic intracerebral hemorrhage in patients receiving t-PA) [Hertzberg 2008]; medicine (tPA is used as a thrombolytic agent for treatment of ischemic stroke and is the only agent that has been shown to improve stroke outcome in clinical trials. Patients receive little or no benefit if tPA therapy is initiated more than 3 h after the onset of stroke, which excludes most stroke patients from tPA treatment due to the time required for transportation to medical facilities and proper diagnosis. tPA may damage the basal lamina of the blood vessels, resulting in edema, disruption of the blood-brain barrier, or hemorrhage, thus any patients with evidence of hemorrhage or who have been taking any anti-coagulant medication such as aspirin are not candidates for tPA therapy) [Adibhatla 2008]; tPA can act as a cytokine, executing its cytoprotective actions via activation of a survival signaling hierarchy in interstitial fibroblasts [Hu 2008]; medicine (excellent outcome (remarkable recovery 6 h after onset of symptoms) after the use of intravenous t-PA approximately 4 h after onset of symptoms for vertebrobasilar stroke) [Heil 2008]; medicine (pregnancy is associated with major perturbations of endogenous fibrinolytic capacity with an overwhelming increase in plasma plasminogen activator inhibitor type 1 concentrations and an inadequate release of active t-PA, i.e., these prothrombotic effects may, in part, explain the increased risk of arterial and venous thrombosis in pregnant women) [Robb 2009]; medicine (tPA-plasmin pathway dysfunction may play a role in the link between major depressive disorder and cardiovascular disease. Agents that modulate tPA-plasminogen activity may be potential drugs for the treatment of patients with both major depressive disorder and cardiovascular disease) [Hou 2009]; medicine (plasmin is a suitable alternative to t-PA as it causes less bleeding but has equivalent or greater thrombolytic efficacy) [Marder 2008]; medicine (enzyme has important thrombolytic properties due to its high fibrin affinity, it is approved for treating acute myocardial infarction, or heart attacks, and later for acute ischemic stroke, and acute, massive pulmonary embolism) [Borisov 2009]; medicine (therapy for acute ischemic stroke) [David 2010]; medicine (the kringle 2 plus serine protease domains, K2S, of human tissue plasminogen activator is an efficacious thrombolytic drug, which is used to treat heart attacks and strokes by breaking up the fibrin clots that cause them) [Luo 2011]
Application in Homo sapiens: medicine (recombinant human t-PA is extensively used as a therapeutic agent for the treatment of thrombotic diseases owing to its greater safety and efficiency compared with other plasminogen activators like urokinase and streptokinase. CERTS132A-based secretion engineering can be an effective strategy for enhancing recombinant enzyme production in CHO cells) [Rahimpour 2013]; medicine (tissue plasminogen activator converts plasminogen into plasmin and is used clinically to treat thrombosis) [Long 2015]; medicine (intensive care medication of ischemic stroke, thrombus targeting nanosystems could serve as carriers for enhanced delivery of enzyme tPA to the thrombi in order to increase its effective local concentrations. Biocompatible magnetite drug carriers, stabilized by a dextran shell, are developed to carry tissue plasminogen activator (tPA) for targeted thrombolysis under an external magnetic field, method evaluation, overview. Superparamagnetic iron oxide nanoparticles (SPIONs) have attracted great attention in many biomedical fields and are used in preclinical/experimental drug delivery, hyperthermia and medical imaging. All synthesized types of nanoparticles are well tolerated in cell culture experiments with human umbilical vein endothelial cells, indicating their potential utility for future therapeutic applications in thromboembolic diseases) [Heid 2017]

Enzyme: EC 3.4.21.68: t-Plasminogen activator.

References:
[Loskutoff 1988] Loskutoff, D.J.; Schleef, R.R. Plasminogen activators and their inhibitors (1988), Methods Enzymol., 163, 293-302.
[Gerard 1989] Gerard, R.D.; Meidell, R.S. Regulation of tissue plasminogen activator expression (1989), Annu. Rev. Physiol., 51, 245-262.
[Pennica 1983] Pennica, D.; Holmes, W.E.; Kohr, W.J.; Harkins, R.N.; Vehar, G.A.; Ward, C.A.; Bennett, W.F.; Yelverton, E.; Seeburg, P.H.; Heyneker, H.L.; Goeddel, D.V.; Collen, D. Cloning and expression of human tissue-type plasminogen activator cDNA in E. coli (1983), Nature, 301, 214-221.
[Saksela 1985] Saksela, O. Plasminogen activation and regulation of pericellular proteolysis (1985), Biochim. Biophys. Acta, 823, 35-65.
[Margossian 1993] Margossian, S.S.; Slayter, H.S.; Kaczmarek, E.; McDonagh, J. Physical characterization of recombinant tissue plasminogen activator (1993), Biochim. Biophys. Acta, 1163, 250-256.
[DeSerrano 1992] DeSerrano, V.S.; Menhart, N.; Castellino, F.J. Expression, purification, and characterization of the recombinant kringle 1 domain from tissue-type plasminogen activator (1992), Arch. Biochem. Biophys., 294, 282-290.
[Hu 1994] Hu, C.K.; Kohnert, U.; Wilhelm, O.; Fischer, S.; Llinas, M. Tissue-type plasminogen activator domain-deletion mutant BM 06.022: modular stability, inhibitor binding, and activation cleavage (1994), Biochemistry, 33, 11760-11766.
[Bos 1992] Bos, R.; Berger, L.; Nieuenhuizen, W. One-step purification of tissue-type plasminogen activator using affinity chromatography with a special monoclonal antibody under mild conditions (1992), Biochim. Biophys. Acta, 1117, 188-192.
[Lamba 1996] Lamba, D.; Bauer, M.; Huber, R.; Fischer, S.; Rudolph, R.; Kohnert, U.; Bode, W. The 2.3 A crystal structure of the catalytic domain of recombinant two-chain human tissue-type plasminogen activator (1996), J. Mol. Biol., 258, 117-135.
[Denman 1991] Denman, J.; Hayes, M.; O'Day, C.; Edmunds, T.; Bartlett, C.; Hirani, S.; Ebert, K.M.; Gordon, K.; McPherson, J.M. Transgenic expression of a variant of human tissue-type plasminogen activator in goat milk: purification and characterization of the recombinant enzyme (1991), Biotechnology (N.Y.), 9, 839-843.
[Itagaki 1991] Itagaki, Y.; Yasuda, H.; Morinaga, T.; Mitsuda, S.; Higashio, K. Purification and characterization of tissue plasminogen activator secreted by human embryonic lung diploid fibroblasts, IMR-90 cells [published erratum appears in Agric Biol Chem 1991 Jun;55(6):A10] (1991), Agric. Biol. Chem., 55, 1225-1232.
[Hua 1997] Hua, Z.C. Renaturation and purification of recombinant tissue-type plasminogen activator expressed in E. coli (1997), Biochem. Mol. Biol. Int., 41, 815-820.
[Butenas 1997] Butenas, S.; Kalafatis, M.; Mann, K.G. Analysis of tissue plasminogen activator specificity using peptidyl fluorogenic substrates (1997), Biochemistry, 36, 2123-2131.
[Chang 1997] Chang, Y.; Zajicek, J.; Castellino, F.J. Role of tryptophan-63 of the kringle 2 domain of tissue-type plasminogen activator in its thermal stability, folding, and ligand binding properties (1997), Biochemistry, 36, 7652-7663.
[Johnsen 1998] Johnsen, L.B.; Ravn, P.; Berglund, L.; Petersen, T.E.; Rasmussen, L.K.; Heegaard, C.W.; Rasmussen, J.T.; Benfeldt, C.; Fedosov, S.N. A refined kinetic analysis of plasminogen activation by recombinant bovine tissue-type plasminogen activator indicates two interconvertible activator forms (1998), Biochemistry, 37, 12631-12639.
[Bode 1997] Bode, W.; Renatus, M. Tissue-type plasminogen activator: variants and crystal/solution structures demarcate structural determinants of function (1997), Curr. Opin. Struct. Biol., 7, 865-872.
[Ke 1997] Ke, S.H.; Tachias, K.; Lamba, D.; Bode, W.; Madison, E.L. Identification of a hydrophobic exosite on tissue type plasminogen activator that modulates specificity for plasminogen (1997), J. Biol. Chem., 272, 1811-1816.
[Renatus 1997] Renatus, M.; Bode, W.; Huber, R.; Sturzebecher, J.; Prasa, D.; Fischer, S.; Kohnert, U.; Stubbs, M.T. Structural mapping of the active site specificity determinants of human tissue-type plasminogen activator. Implications for the design of low molecular weight substrates and inhibitors (1997), J. Biol. Chem., 272, 21713-21719.
[Shim 2005] Shim, B.S.; Kang, B.H.; Hong, Y.K.; Kim, H.K.; Lee, I.H.; Lee, S.Y.; Lee, Y.J.; Lee, S.K.; Joe, Y.A. The kringle domain of tissue-type plasminogen activator inhibits in vivo tumor growth (2005), Biochem. Biophys. Res. Commun., 327, 1155-1162.
[Komissarov 2004] Komissarov, A.A.; Declerck, P.J.; Shore, J.D. Protonation State of a Single Histidine Residue Contributes Significantly to the Kinetics of the Reaction of Plasminogen Activator Inhibitor-1 with Tissue-type Plasminogen Activator (2004), J. Biol. Chem., 279, 23007-23013.
[Ohnishi 2004] Ohnishi, J.; Yokota, J.; Rajapakse, R.G.S.C.; Ohnishi, E.; Kudo, T.; Wada, S.i.; Takahashi, T. Activity of an enzyme converting single-chain tissue-type plasminogen activator to the two-chain form in preovulatory human follicular fluid (2004), Mol. Reprod. Dev., 67, 178-185.
[Thelwell 2007] Thelwell, C.; Longstaff, C. The regulation by fibrinogen and fibrin of tissue plasminogen activator kinetics and inhibition by plasminogen activator inhibitor 1 (2007), J. Thromb. Haemost., 5, 804-811.
[Cacquevel 2007] Cacquevel, M.; Launay, S.; Castel, H.; Benchenane, K.; Cheenne, S.; Buee, L.; Moons, L.; Delacourte, A.; Carmeliet, P.; Vivien, D. Ageing and amyloid-beta peptide deposition contribute to an impaired brain tissue plasminogen activator activity by different mechanisms (2007), Neurobiol. Dis., 27, 164-173.
[Gunes 2008] Gunes, A.M.; Bostan, O.M.; Baytan, B.; Semizel, E. Treatment of infective endocarditis with recombinant tissue plasminogen activator (2008), Pediatr. Blood Cancer, 50, 132-134.
[Wilczak 2006] Wilczak, N.; Elting, J.W.; Chesik, D.; Kema, I.P.; De Keyser, J. Intravenous tissue plasminogen activator in patients with stroke increases the bioavailability of insulin-like growth factor-1 (2006), Stroke, 37, 2368-2371.
[He 2007] He, S.; Zhu, K.; Skeppholm, M.; Vedin, J.; Svensson, J.; Egberg, N.; Blombaeck, M.; Wallen, H. A global assay of haemostasis which uses recombinant tissue factor and tissue-type plasminogen activator to measure the rate of fibrin formation and fibrin degradation in plasma (2007), Thromb. Haemost., 98, 871-882.
[Suzuki 2009] Suzuki, Y.; Mogami, H.; Ihara, H.; Urano, T. Unique secretory dynamics of tissue plasminogen activator and its modulation by plasminogen activator inhibitor-1 in vascular endothelial cells (2009), Blood, 113, 470-478.
[Wiegler 2008] Wiegler, K.; Bonny, C.; Coquoz, D.; Hirt, L. The JNK inhibitor XG-102 protects from ischemic damage with delayed intravenous administration also in the presence of recombinant tissue plasminogen activator (2008), Cerebrovasc. Dis., 26, 360-366.
[Lou 2009] Lou, M.; Selim, M. Does body weight influence the response to intravenous tissue plasminogen activator in stroke patients? (2009), Cerebrovasc. Dis., 27, 84-90.
[Kardesler 2008] Kardesler, L.; Buduneli, N.; Biyikoglu, B.; Cetinkalp, S.; Kuetuekcueler, N. Gingival crevicular fluid PGE2, IL-1beta, t-PA, PAI-2 levels in type 2 diabetes and relationship with periodontal disease (2008), Clin. Biochem., 41, 863-868.
[Hertzberg 2008] Hertzberg, V.; Ingall, T.; O'Fallon, W.; Asplund, K.; Goldfrank, L.; Louis, T.; Christianson, T. Methods and processes for the reanalysis of the NINDS tissue plasminogen activator for acute ischemic stroke treatment trial (2008), Clin. Trials, 5, 308-315.
[Adibhatla 2008] Adibhatla, R.M.; Hatcher, J.F. Tissue plasminogen activator (tPA) and matrix metalloproteinases in the pathogenesis of stroke: therapeutic strategies (2008), CNS Neurol. Disord. Drug Targets, 7, 243-253.
[Hu 2008] Hu, K.; Lin, L.; Tan, X.; Yang, J.; Bu, G.; Mars, W.M.; Liu, Y. tPA protects renal interstitial fibroblasts and myofibroblasts from apoptosis (2008), J. Am. Soc. Nephrol., 19, 503-514.
[Heil 2008] Heil, J.W.; Malinowski, L.; Rinderknecht, A.; Broderick, J.P.; Franz, D. Use of intravenous tissue plasminogen activator in a 16-year-old patient with basilar occlusion (2008), J. Child Neurol., 23, 1049-1053.
[Robb 2009] Robb, A.O.; Mills, N.L.; Din, J.N.; Cameron, S.; Ludlam, C.A.; Newby, D.E.; Denison, F.C. Acute endothelial tissue plasminogen activator release in pregnancy (2009), J. Thromb. Haemost., 7, 138-142.
[Hou 2009] Hou, S.J.; Yen, F.C.; Tsai, S.J. Is dysfunction of the tissue plasminogen activator (tPA)-plasmin pathway a link between major depression and cardiovascular disease? (2009), Med. Hypotheses, 72, 166-168.
[Marder 2008] Marder, V.J. Pre-clinical studies of plasmin: superior benefit-to-risk ratio of plasmin compared to tissue plasminogen activator (2008), Thromb. Res., 122 Suppl 3, S9-S15.
[Borisov 2009] Borisov, O.V.; Field, M.; Ling, V.T.; Harris, R.J. Characterization of oligosaccharides in recombinant tissue plasminogen activator produced in Chinese hamster ovary cells: two decades of analytical technology development (2009), Anal. Chem., 81, 9744-9754.
[David 2010] David, H.N.; Haelewyn, B.; Risso, J.J.; Colloch, N.; Abraini, J.H. Xenon is an inhibitor of tissue-plasminogen activator: adverse and beneficial effects in a rat model of thromboembolic stroke (2010), J. Cereb. Blood Flow Metab., 30, 718-728.
[Majidzadeh-A 2010] Majidzadeh-A, K.; Khalaj, V.; Fatemeh, D.; Mahdi, H.; Farzaneh, B.; Ahmad, A.; Mahboudi, F. Cloning and expression of functional full-length human tissue plasminogen activator in Pichia pastoris (2010), Appl. Biochem. Biotechnol., 162, 2037-2048.
[Geng 2010] Geng, Y.; Wang, S.; Qi, Q. Expression of active recombinant human tissue-type plasminogen activator by using in vivo polyhydroxybutyrate granule display (2010), Appl. Environ. Microbiol., 76, 7226-7230.
[Nazari 2011] Nazari, R.; Davoudi, N. Cloning and expression of truncated form of tissue plasminogen activator in Leishmania tarentolae (2011), Biotechnol. Lett., 33, 503-508.
[Longstaff 2011] Longstaff, C.; Thelwell, C.; Williams, S.C.; Silva, M.M.; Szabo, L.; Kolev, K. The interplay between tissue plasminogen activator domains and fibrin structures in the regulation of fibrinolysis: kinetic and microscopic studies (2011), Blood, 117, 661-668.
[Luo 2011] Luo, X.G.; Tian, W.J.; Ni, M.; Jing, X.L.; Lv, L.H.; Wang, N.; Jiang, Y.; Zhang, T.C. Soluble expression of active recombinant human tissue plasminogen activator derivative (K2S) in Escherichia coli (2011), Pharm. Biol., 49, 653-657.
[Kang 2011] Kang, S.; Ajjappala, H.; Seo, H.; Sim, J.; Yoon, S.; Koo, B.; Kim, Y.; Lee, S.; Hahn, B. Expression of the human tissue-plasminogen activator in hairy roots of oriental melon (Cucumis melo) (2011), Plant Mol. Biol. Rep., 29, 919-926.
[Nabiabad 2011] Nabiabad, H.S.; Yaghoobi, M.M.; Javaran, M.J.; Hosseinkhani, S. Expression analysis and purification of human recombinant tissue type plasminogen activator (rt-PA) from transgenic tobacco plants (2011), Prep. Biochem. Biotechnol., 41, 175-186.
[Masoumiasl 2010] Masoumiasl, A.; Jalali-Javaran, M.; Mahboudi, F.; Alizadeh, H. Cloning and expression of tissue plasminogen activator (t-pa) gene in tobacco plants (2010), Sci. Res. Essays, 5, 917-922.
[Venkatraj 2012] Venkatraj, M.; Messagie, J.; Joossens, J.; Lambeir, A.M.; Haemers, A.; Van der Veken, P.; Augustyns, K. Synthesis and evaluation of non-basic inhibitors of urokinase-type plasminogen activator (uPA) (2012), Bioorg. Med. Chem., 20, 1557-1568.
[Kazemali 2014] Kazemali, M.; Majidzadeh-A, K.; Sardari, S.; Saadatirad, A.H.; Khalaj, V.; Zarei, N.; Barkhordari, F.; Adeli, A.; Mahboudi, F. Design of a novel chimeric tissue plasminogen activator with favorable Vampire bat plasminogen activator properties (2014), Enzyme Microb. Technol., 67, 82-86.
[Mahboudi 2013] Mahboudi, F.; Barkhordari, F.; Godarzi, R.M.; Enayati, S.; Davami, F. A fed-batch based cultivation mode in Escherichia coli results in improved specific activity of a novel chimeric-truncated form of tissue plasminogen activator (2013), J. Appl. Microbiol., 114, 364-372.
[Ng 2012] Ng, K.S.; Leung, H.W.; Wong, P.T.; Low, C.M. Cleavage of the NR2B subunit amino terminus of N-methyl-D-aspartate (NMDA) receptor by tissue plasminogen activator: identification of the cleavage site and characterization of ifenprodil and glycine affinities on truncated NMDA receptor (2012), J. Biol. Chem., 287, 25520-25529.
[Kim 2012] Kim, S.; Sim, J.; Ajjappala, H.; Kim, Y.; Hahn, B. Expression and large-scale production of the biochemically active human tissue-plasminogen activator in hairy roots of Oriental melon (Cucumis melo) (2012), J. Biosci. Bioeng., 113, 106-111.
[Rahimpour 2013] Rahimpour, A.; Vaziri, B.; Moazzami, R.; Nematollahi, L.; Barkhordari, F.; Kokabee, L.; Adeli, A.; Mahboudi, F. Engineering the cellular protein secretory pathway for enhancement of recombinant tissue plasminogen activator expression in Chinese hamster ovary cells: effects of CERT and XBP1s genes (2013), J. Microbiol. Biotechnol., 23, 1116-1122.
[Long 2015] Long, X.; Gou, Y.; Luo, M.; Zhang, S.; Zhang, H.; Bai, L.; Wu, S.; He, Q.; Chen, K.; Huang, A.; Zhou, J.; Wang, D. Soluble expression, purification, and characterization of active recombinant human tissue plasminogen activator by auto-induction in E. coli (2015), BMC Biotechnol., 15, 13 .
[Li 2019] Li, C.Y.; de Veer, S.J.; Law, R.H.P.; Whisstock, J.C.; Craik, D.J.; Swedberg, J.E. Characterising the subsite specificity of urokinase-type plasminogen activator and tissue-type plasminogen activator using a sequence-defined peptide aldehyde library (2019), ChemBioChem, 20, 46-50 .
[Heid 2017] Heid, S.; Unterweger, H.; Tietze, R.; Friedrich, R.; Weigel, B.; Cicha, I.; Eberbeck, D.; Boccaccini, A.; Alexiou, C.; Lyer, S. Synthesis and characterization of tissue plasminogen activator - functionalized superparamagnetic iron oxide nanoparticles for targeted fibrin clot dissolution (2017), Int. J. Mol. Sci., 18, E1837 .
[Gong 2015] Gong, L.; Liu, M.; Zeng, T.; Shi, X.; Yuan, C.; Andreasen, P.A.; Huang, M. Crystal structure of the Michaelis complex between tissue-type plasminogen activator and plasminogen activators inhibitor-1 (2015), J. Biol. Chem., 290, 25795-25804 .
[Abdoli Nasab 2016] Abdoli Nasab, M.; Jalali Javaran, M.; Cusido, R.M.; Palazon, J. Purification of recombinant tissue plasminogen activator (rtPA) protein from transplastomic tobacco plants (2016), Plant Physiol. Biochem., 108, 139-144 .
[Nabiabad 2018] Nabiabad, H.S.; Piri, K.; Amini, M. Expression of active chimeric-tissue plasminogen activator in tobacco hairy roots, identification of a DNA aptamer and purification by aptamer functionalized-MWCNTs chromatography (2018), Protein Expr. Purif., 152, 137-145 .